Pathway figure: Results of RT‐qPCR and ELISA validation for cAMP and Rap1 signal pathway
Paper: Asiaticoside might attenuate bleomycin‐induced pulmonary fibrosis by activating cAMP and Rap1 signalling pathway assisted by A2AR. Jing Luo, et al. J Cell Mol Med. 2020 Jul;24(14):8248-8261. PMC7348182, F7
Candidate Homo sapiens genes, from OCR of the figure and alias matching: BLM, ADCY5, ADCY1, ADCY8

Caption: Results of RT‐qPCR and ELISA validation for cAMP and Rap1 signal pathway. A‐E, The genic expression of ADCY1, ADCY5, ADCY8, cAMP and Rap1 was validated via RT‐qPCR in control, BLM, BLM + AS, KO, KOB and KOAS group. ***, P < .005; **, P < .01; *, P < .05; ns, no significant difference. F‐J, The protein expression of ADCY1, ADCY5, ADCY8, cAMP and Rap1 was validated via ELISA in control, BLM, BLM + AS, KO, KOB and KOAS group. ***, P < .005; **, P < .01; *, P < .05; ns, no significant difference. K, The schema chart showing the hypothesis that AS may attenuate bleomycin‐induced pulmonary fibrosis by activating cAMP and Rap1 signalling pathway assisted by A2AR
